Target: UGT1A3
Organism: Homo sapiens
Identifier: P35503
Protein name: UDP-glucuronosyltransferase 1A3

Regulation collected from pathway and interaction resources:
- PRKCA (Protein kinase C alpha type) activates UGT1A3 [PhosphoSite, SIGNOR; PMID 26094731]
- HNF1A (Hepatocyte nuclear factor 1-alpha) induces transcription of UGT1A3 [ExTRI, NTNU.Curated; PMID 17050649]
- Phosphorylation at Ser43 by PRKCA [PhosphoSite, SIGNOR; PMID 26094731]

Intercellular roles and location: intracellular, transmembrane, transmembrane predicted